Reaction: acetyl-CoA + taxa-4(20),11-dien-5alpha-ol = taxa-4(20),11-dien-5alpha-yl acetate + CoA
Mass and charge balanced.
Compounds:
- acetyl-CoA (MNXM1104266; chebi:57288), C23H34N7O17P3S, charge -4, SMILES CC(=O)SCCNC(=O)CCNC(=O)[C@H](O)C(C)(C)COP(=O)([O-])OP(=O)([O-])OC[C@H]1O[C@@H](N2C=NC3=C2N=CN=C3N)[C@H](O)[C@@H]1OP(=O)([O-])[O-]
- taxa-4(20),11-dien-5alpha-ol (MNXM1295; chebi:30038), C20H32O, charge 0, SMILES C=C1[C@H]2C[C@@H]3CCC(C)=C(CC[C@]2(C)CC[C@@H]1O)C3(C)C
- taxa-4(20),11-dien-5alpha-yl acetate (MNXM1951; chebi:30042), C22H34O2, charge 0, SMILES C=C1[C@@H](OC(C)=O)CC[C@@]2(C)CCC3=C(C)CC[C@@H](C[C@H]12)C3(C)C
- CoA (MNXM727276; chebi:57287), C21H32N7O16P3S, charge -4, SMILES CC(C)(COP(=O)([O-])OP(=O)([O-])OC[C@H]1O[C@@H](N2C=NC3=C2N=CN=C3N)[C@H](O)[C@@H]1OP(=O)([O-])[O-])[C@@H](O)C(=O)NCCC(=O)NCCS

The same reaction in each source database:
- KEGG: Taxa-4(20),11(12)-dien-5alpha-ol + Acetyl-CoA <=> Taxa-4(20),11(12)-dien-5alpha-yl acetate + CoA
- MetaCyc: taxa-4(20),11-dien-5alpha-ol + acetyl-CoA <=> taxa-4(20),11-dien-5-alpha-yl acetate + coenzyme A
- Rhea: taxa-4(20),11-dien-5alpha-ol + acetyl-CoA = taxa-4(20),11-dien-5alpha-yl acetate + CoA
- ModelSEED: Acetyl-CoA + Taxa-4(20),11(12)-dien-5alpha-ol = CoA + Taxa-4(20),11(12)-dien-5alpha-yl acetate

Names: acetyl-CoA:taxa-4(20),11-dien-5alpha-ol O-acetyltransferase; Acetyl-CoA:taxa-4(20),11-dien-5alpha-ol O-acetyltransferase; R06307; acetyl coenzyme A:taxa-4(20),11(12)-dien-5alpha-ol O-acetyl transferase; taxadien-5alpha-ol O-acetyltransferase
EC numbers: 2.3.1.162 (taxadien-5alpha-ol O-acetyltransferase)
Source identifiers: KEGG R06307, MetaCyc 2.3.1.162-RXN, Rhea 22028, ModelSEED rxn04180
MetaNetX MNXR110127
